Ligand: Slitrk5
Organism: Mus musculus
Protein name: SLIT and NTRK-like protein 5

Receptors in cell-cell communication lists:
Ptprs (Receptor-type tyrosine-protein phosphatase S): listed by CellChatDB v2, OmniPath ligrecextra; SLITRK signalling; secreted signaling; PMID 30648269, 30822649
Ptprd (Receptor-type tyrosine-protein phosphatase delta): listed by ConnectomeDB2025; inferred from the human pair; PMID 26004511